4-hydroxy 2-oxovalerate aldolase
KEGG ortholog K01666
Symbol: mhpE
EC: 4.1.3.39

## Reactions catalysed
- Acetaldehyde + Pyruvate <=> 4-Hydroxy-2-oxopentanoate (R00750)

## Pathways
- Phenylalanine metabolism (map00360)
- Benzoate degradation (map00362)
- Dioxin degradation (map00621)
- Xylene degradation (map00622)
- Metabolic pathways (map01100)
- Microbial metabolism in diverse environments (map01120)
- Degradation of aromatic compounds (map01220)

## Modules
- Trans-cinnamate degradation, trans-cinnamate => acetyl-CoA (M00545)
- Catechol meta-cleavage, catechol => acetyl-CoA / 4-methylcatechol => propanoyl-CoA (M00569)

## Functional classification
- Enzymes > 4. Lyases > 4.1  Carbon-carbon lyases > 4.1.3  Oxo-acid-lyases > 4.1.3.39  4-hydroxy-2-oxovalerate aldolase
- Dioxygenases [br01602.html] > Dioxygenases in aromatic ring cleavage

## Genes in model organisms
- Escherichia coli K-12 MG1655: mhpE
- Mycobacterium tuberculosis H37Rv: mhpE, hsaF

## Cross-references
- COG: COG0119
- GO: 0008701

## References
- Lee SJ et al. Coupled expression of MhpE aldolase and MhpF dehydrogenase in Escherichia coli. Biochem Biophys Res Commun 346:1009-15 (2006) doi:10.1016/j.bbrc.2006.06.009
- Baker P et al. Protein-protein interactions and substrate channeling in orthologous and chimeric aldolase-dehydrogenase complexes. Biochemistry 51:1942-52 (2012) PMID:22316175 [EC:4.1.3.39 4.1.3.43]
